4-methoxycinnamic acid
Rattus norvegicus, Comparative Toxicogenomics Database, MeSH C063318

Interactions in context:
- 4-methoxycinnamic acid inhibits the reaction [1,2-Dimethylhydrazine results in decreased expression of CAT] (PMID 22326950)
- 4-methoxycinnamic acid inhibits the reaction [1,2-Dimethylhydrazine results in decreased expression of GSR] (PMID 22326950)
